CellML model: A Model for the Dynamics of Serum Prostate-Specific Antigen as a Marker for Cancerous Growth

Publication: PMID 11395397

This model has been built with the differential expressions in Swanson's 2001 paper. This file is known to run in PCEnv and COR, and parameters for constants have been set to LuCaP23.1. The general shape of the figure produced seems correct (figure 1), however the scale is not the same as the figures in the picture.
Prostate-specific antigen (PSA) is an enzyme that is produced by both healthy and cancerous prostate epithelial cells. PSA is widely used as a tumour marker for the diagnosis of prostate cancer and for monitoring patients with prostatic adenocarcinoma. The blood serum concentration of PSA correlates with the age of the patient, the size of the prostate in men without prostate carcinoma, the volume of the tumour in men with carcinoma, and the developmental stage of the carcinoma. On average, serum levels of PSA in men with carcinoma are significantly higher than PSA levels in men without carcinoma. However, the correlation between serum PSA and the volume of the cancerous tumour is less clear, and the variance is high between patients with prostate carcinoma.
In 2001, Swanson et al. published a mathematical model which described the dynamics of serum PSA as a marker for cancerous growth (see the figure below). They hypothesised that the differences in growth rates of prostate cancers could help to explain the variance in correlations of serum PSA concentrations with tumour size. Because the volume of human prostate cancer tumours cannot be determined in patients with any accuracy, they chose to work with xenografts of human prostate cancers in immunocompromised mice. They then developed a quantitative mathematical model that accounted for the contribution of independent variables to the size of the xenograft and the serum level of PSA.
Model simulations were supported by experimental observations, and they provided an explanation for the existence of significant prostatic tumour mass despite a low serum PSA. The model suggests that there could be a delay between tumour growth and PSA production. This delay is dependent on the parameter mu, defined as the ratio of PSA decay rate to the tumour growth rate. If mu is large, the serum PSA level increases with tumour volume, otherwise there is a delay between tumour growth and elevated serum PSA levels. All this suggests that serum PSA concentrations are not a reliable indicator of tumour size, and that in the future, mathematical modelling may help to determine a more accurate measurement of PSA to be used to indicate tumour growth.
The complete original paper reference is cited below:
A Quantitative Model for the Dynamics of Serum Prostate-Specific Antigen as a Marker for Cancerous Growth, Kristin R. Swanson, Lawrence D. True, Daniel W. Lin, Kent R. Buhler, Robert Vessella, and James D. Murray, 2001, American Journal of Pathology, 158, 2195-2199. PubMed ID: 11395397

Component serum_PSA_dynamics
  values: p = 0 ng per mm3, Vo = 20 mm3, Vh = 0 mm3, beta_h = 0 ng per mm3 per day, beta_c = 1.721 ng per mm3 per day, gamma = 1.2896 per day, rho = 0.0655 per day
  d(p)/dtime = beta_h * Vh + beta_c * Vc - gamma * p
  Vc = Vo * exp(rho * time)